Regulator: 7alpha,25-dihydroxycholesterol
Type: small molecule
Organism: Homo sapiens
Identifier: CHEBI:37623

Targets:
7alpha,25-dihydroxycholesterol (small molecule) up-regulates the activity of GPR183 by chemical activation. PMID 31160049